MNXR196240: (2Z,6E)-farnesyl-diphosphate:isopentenyl-diphosphate farnesylcistransferase (adding 7 isopentenyl units)

Reaction: 7 diphosphate + trans,octacis-Decaprenyl diphosphate = 3 H(+) + 7 isopentenyl diphosphate + (2Z,6E)-farnesyl diphosphate
Mass and charge balanced.
Compounds:
- diphosphate (MNXM11; chebi:33019), HO7P2, charge -3, SMILES [H]OP(=O)([O-])OP(=O)([O-])[O-]
- trans,octacis-Decaprenyl diphosphate (MNXM1371340; keggC:C18321), C50H84O7P2, charge 0, SMILES CC(C)=CCC/C(C)=C/CC/C(C)=C\CC/C(C)=C\CC/C(C)=C\CC/C(C)=C\CC/C(C)=C\CC/C(C)=C\CC/C(C)=C\CC/C(C)=C\COP(=O)(O)OP(=O)(O)O
- H(+) (MNXM1; mnx:PROTON), H, charge 1, SMILES [H+]
- isopentenyl diphosphate (MNXM83; chebi:128769), C5H9O7P2, charge -3, SMILES C=C(C)CCOP(=O)([O-])OP(=O)([O-])[O-]
- (2Z,6E)-farnesyl diphosphate (MNXM868; chebi:162247), C15H25O7P2, charge -3, SMILES CC(C)=CCC/C(C)=C/CC/C(C)=C\COP(=O)([O-])OP(=O)([O-])[O-]
EC numbers: 2.5.1.86 (trans,polycis-decaprenyl diphosphate synthase)

The same reaction in each source database:
- KEGG R09244 ((2Z,6E)-farnesyl-diphosphate:isopentenyl-diphosphate farnesylcistransferase (adding 7 isopentenyl units)): 2-cis,6-trans-Farnesyl diphosphate + 7 Isopentenyl diphosphate <=> trans,octacis-Decaprenyl diphosphate + 7 Diphosphate
